Organism: Homo sapiens
Type: enzyme
EC: 2.3.1.39
General function: Involved in transferase activity
Domains: Acyl_transf_1 (PF00698)

Associated metabolites
Malonyl-CoA; Coenzyme A

Gene Ontology
Function: catalytic activity; transferase activity
Process: metabolic process

Protein: Malonyl CoA:ACP acyltransferase (Mitochondrial) (gene MCAT, UniProt B0QY72, HMDBP10538, locus 22q13.31); also called SubName: Malonyl-CoA:acyl carrier protein transacylase, mitochondrial, isoform CRA_a, SubName: cDNA, FLJ94725, Homo sapiens malonyl-CoA:acyl carrier protein transacylase(malonyltransferase) (MT), mRNA